Kinetic measurements of one enzymatic reaction
Lactococcus lactis subsp. lactis: protein-Npi-phosphohistidine---lactose phosphotransferase (EC 2.7.1.207). Source: Plasmid linkage of the D-tagatose 6-phosphate pathway in Streptococcus lactis: effect on lactose and galactose metabolism (PMID 6294064).
  forward direction; pH 7.2, 25 °C; concentration(Lactose) 0 to 0.005 M, Km(Lactose) 7e-05 M, specific enz. activity 2.305e-06 mol s^-1 g^-1
  forward direction
  forward direction; pH 7.2, 25 °C; concentration(Lactose) 0.005 M, specific enz. activity 8.667e-07 mol s^-1 g^-1, Km(Lactose) 3e-05 M

Reaction: Protein N-phosphohistidine + Lactose <-> Protein histidine + Lactose 6-phosphate (SABIO-RK)